LMBRD1 (HGNC:23038)
GO-CAM causal activity model. Organism: Homo sapiens.
Gene products: LMBRD1

Activities:
1. vitamin transmembrane transporter activity, enabled by LMBRD1 [direct assay: PMID 27456980]